Text mining of the figure suggests these Homo sapiens genes: GSK3B, MTOR, EEF2, EIF4E

Caption: Schematic diagram showing the pathway involved in high glucose- and high insulin-induced extracellular matrix protein synthesis mediated by GSK3β and eIF2Bε.
Paper: Glycogen Synthase Kinase 3β Is a Novel Regulator of High Glucose-  and High Insulin-induced Extracellular Matrix Protein Synthesis in Renal  Proximal Tubular Epithelial  Cells. Meenalakshmi M. Mariappan, et al. J Biol Chem. 2008 Nov 7;283(45):30566-30575. PMC2576557, F10
Pathway figure: Schematic diagram showing the pathway involved in high glucose- and high  insulin-induced extracellular matrix protein synthesis mediated by GSK3B  and eIF2BE
